Regulog: BglR2 - Listeriaceae
Species: Listeriaceae
Database: RegPrecise 3
Biological process: Beta-glucosides utilization
Effector: Beta-glucoside-6-phosphate
Regulator family: LacI
Regulator type: Transcription factor
Regulation mode: repressor
Genomes: Listeria monocytogenes EGD-e (4 genes); Listeria innocua Clip11262 (4 genes); Listeria welshimeri serovar 6b str. SLCC5334 (4 genes); Listeria seeligeri serovar 1/2b str. SLCC3954 (4 genes)
Most common sites: ACCTGTAATGCATTACATGA, TCATGTAATGCATTACAGGT, CTATGTAATGCATTACATAT, ACCTGTAATGCATTACACAA, ACCTGTAATGCATTACATAG, CTCTGTAATGCATTACATAT

Regulated gene orthologs, most conserved first:
- bglH1 (Aryl-phospho-beta-D-glucosidase (EC 3.2.1.86)): 4 of 4 genomes (lmo0018, lin0017, lwe0018, lse_0017)
- licH (6-phospho-beta-glucosidase (EC 3.2.1.86)): 4 of 4 genomes (lmo0536, lin0540, lwe0496, lse_0449)
- bglR2 (Transcriptional regulator for beta-glucoside utilization, LacI family): 4 of 4 genomes (lmo0535, lin0539, lwe0495, lse_0448)
- bglH2 (Aryl-phospho-beta-D-glucosidase (EC 3.2.1.86)): 4 of 4 genomes (lmo0261, lin0288, lwe0230, lse_0246)
